18-hydroxyoleate:lipid-hydroperoxide oxidoreductase (9,10-epoxidising)
KEGG reaction R09463

[Equation]
18-Hydroxyoleate + Lipid hydroperoxide <=> 9,10-Epoxy-18-hydroxystearate + Alcohol

[Compounds]
Alcohol (C00069, HOR)
Lipid hydroperoxide (C01025, HO2R)
18-Hydroxyoleate (C19616, C18H34O3)
9,10-Epoxy-18-hydroxystearate (C19620, C18H34O4)

[Substrate-product pairs]
18-Hydroxyoleate / 9,10-Epoxy-18-hydroxystearate (RC01711)

[Pathways]
Cutin, suberine and wax biosynthesis (map00073)

[Enzymes]
plant seed peroxygenase (EC 1.11.2.3)

[Orthologs]
peroxygenase (PXG, K17991): Arabidopsis AT1G23240, CLO4, AT1G70680, RD20, ATS1, AT5G29560, ATPXG2

[Comment]
plant peroxygenase
